Vestronidase alfa (USAN/INN)
KEGG drug D11004
Also called: Vestronidase alfa (genetical recombination) (JAN); Vestronidase alfa-vjbk; MepseVII (TN)

Properties
  Type: Enzyme replacement therapy product

Efficacy
  Lysosomal storage disease treatment, Enzyme replacement (beta-glucuronidase)

Diseases
  Mucopolysaccharidosis VII; Sly syndrome

Targets
  GUSB* [HSA_VAR:2990v1]

Pathways of the targets
  Lysosome (hsa04142)

Networks
  Glycosaminoglycan degradation (nt06012)

Classification
  Anatomical Therapeutic Chemical (ATC) classification > A ALIMENTARY TRACT AND METABOLISM > A16 OTHER ALIMENTARY TRACT AND METABOLISM PRODUCTS > A16A OTHER ALIMENTARY TRACT AND METABOLISM PRODUCTS > A16AB Enzymes > A16AB18 Vestronidase alfa
  USP drug classification > Genetic, Enzyme, or Protein Disorder: Replacement, Modifiers, Treatment > Vestronidase Alfa
  Therapeutic category of drugs in Japan > 3  Agents affecting metabolism > 39  Other agents affecting metabolism > 395  Enzyme preparations > 3959  Others
  Target-based classification of drugs > Enzymes > Hydrolases (EC3) > Glycosidases > GUSB* [HSA_VAR:2990v1]
  New drug approvals in the USA [br08319.html] > New molecular entities and new therapeutic biological products
  New drug approvals in Europe [br08329.html] > European public assessment reports (EPAR) authorised medicine
  New drug approvals in Japan [br08318.html] > Drugs with new active ingredients
  New drug approvals in the USA, Europe and Japan [br08328.html] > Approval dates by FDA, EMA and PMDA
  Pharmacogenomic biomarkers [br08341.html] > Germline mutations in genetic disorder treatments

Comment
  Therapeutic category: 3959
  ATC code: A16AB18
  Product: D11004<JP/US>

Cross-references
  CAS: 1638194-78-1
  PubChem: 342581841
